Dehydroepiandrosterone
Homo sapiens, Comparative Toxicogenomics Database, MeSH D003687

Dehydroepiandrosterone results in increased expression of mRNA:
- GPER1, MIR21, MIR22, MIRLET7D, VMP1 (PMID 25969534)
- CDKN1A, TP53 (PMID 15752352)
- ACSL4 (PMID 39285669)
- KLK3 (PMID 17503469)
- RACK1 (PMID 27239218)

Dehydroepiandrosterone results in increased expression of protein:
- ACSL4, BAX (PMID 39285669)
- GPER1, JUN (PMID 25969534)
- NR3C1, RACK1 (PMID 27239218)
- KLK3 (PMID 17503469)

Dehydroepiandrosterone results in decreased expression of protein:
- BCL2, GPX4, SLC7A11, SOX2 (PMID 39285669)
- SIRT1, TXNIP (PMID 20195491)
- PDCD4 (PMID 25969534)

Dehydroepiandrosterone results in decreased expression of mRNA:
- GPX4, SLC7A11, SOX2 (PMID 39285669)
- CYP17A1 (PMID 15625562)
- CYP1A2 (PMID 23603339)
- NPPB (PMID 15364798)
- PDCD4 (PMID 25969534)

Dehydroepiandrosterone affects the expression of mRNA:
- AGR2, DHCR24, NTS (PMID 17094431)

Dehydroepiandrosterone results in increased degradation of mRNA:
- CYP1A1 (PMID 11597580)
- CYP1A2 (PMID 23603339)

Dehydroepiandrosterone results in increased phosphorylation of protein:
- ESR1, SRC (PMID 25969534)

Dehydroepiandrosterone results in decreased activity of protein:
- CYP19A1 (PMID 10657851)

Dehydroepiandrosterone results in decreased stability of mRNA:
- CYP1A1 (PMID 10575002)

Dehydroepiandrosterone binds to protein:
- ESR1 (PMID 19913605)

Dehydroepiandrosterone results in increased expression of mRNA alternative form:
- ESR1 (PMID 25969534)

Dehydroepiandrosterone results in increased expression of protein alternative form:
- ESR1 (PMID 25969534)

Dehydroepiandrosterone results in decreased secretion of protein:
- IGFBP3 (PMID 16368782)

Dehydroepiandrosterone results in increased secretion of protein:
- LDHA (PMID 39285669)

Dehydroepiandrosterone results in increased activity of protein:
- PPARA (PMID 18079279)

Interactions in context:
- Dehydroepiandrosterone results in increased activity of [ABCG5 protein binds to ABCG8 protein] (PMID 17055487)
- nuciferine inhibits the reaction [Dehydroepiandrosterone results in increased expression of ACSL4 mRNA] (PMID 39285669)
- nuciferine inhibits the reaction [Dehydroepiandrosterone results in increased expression of ACSL4 protein] (PMID 39285669)
- AR protein affects the reaction [Dehydroepiandrosterone results in increased expression of RACK1 mRNA] (PMID 27239218)
- AR protein affects the reaction [Dehydroepiandrosterone results in increased expression of RACK1 protein] (PMID 27239218)
- AR protein mutant form results in increased susceptibility to Dehydroepiandrosterone (PMID 27473015)
- [AR protein mutant form results in increased susceptibility to Dehydroepiandrosterone] which results in increased activity of AR protein mutant form (PMID 27473015)
- [bicalutamide binds to and results in decreased activity of AR protein] inhibits the reaction [Dehydroepiandrosterone results in decreased expression of CYP1A2 mRNA] (PMID 23603339)
- Dehydroepiandrosterone binds to and results in decreased activity of AR protein (PMID 15994348)
- Dehydroepiandrosterone inhibits the reaction [[6-fluorotestosterone co-treated with Norgestrel] binds to and results in increased activity of AR protein] (PMID 33049310)
- Dehydroepiandrosterone promotes the reaction [AR protein binds to MIR21 promoter] (PMID 25969534)
- SOX2 protein promotes the reaction [nuciferine inhibits the reaction [Dehydroepiandrosterone results in increased expression of ASCL4 protein]] (PMID 39285669)
- nuciferine inhibits the reaction [Dehydroepiandrosterone results in increased expression of BAX protein] (PMID 39285669)
- nuciferine inhibits the reaction [Dehydroepiandrosterone results in decreased expression of BCL2 protein] (PMID 39285669)
- Flutamide inhibits the reaction [[Lipopolysaccharides co-treated with Dehydroepiandrosterone] results in increased secretion of CXCL8 protein] (PMID 27239218)
- [Lipopolysaccharides co-treated with Dehydroepiandrosterone] results in increased secretion of CXCL8 protein (PMID 27239218)
- CYP17A1 protein affects the chemical synthesis of Dehydroepiandrosterone (PMID 15562394, 16030167)
- [CYP17A1 protein results in increased metabolism of 17-alpha-Hydroxypregnenolone] which results in increased chemical synthesis of Dehydroepiandrosterone (PMID 29100959)
- Duloxetine Hydrochloride inhibits the reaction [[CYP17A1 protein results in increased metabolism of 17-alpha-Hydroxypregnenolone] which results in increased chemical synthesis of Dehydroepiandrosterone] (PMID 29100959)
- Venlafaxine Hydrochloride inhibits the reaction [[CYP17A1 protein results in increased metabolism of 17-alpha-Hydroxypregnenolone] which results in increased chemical synthesis of Dehydroepiandrosterone] (PMID 29100959)
- CYP19A1 protein results in increased metabolism of Dehydroepiandrosterone (PMID 16397352)
- Lipopolysaccharides inhibits the reaction [Dehydroepiandrosterone results in decreased activity of CYP19A1 protein] (PMID 10657851)
- Dehydroepiandrosterone inhibits the reaction [9,10-Dimethyl-1,2-benzanthracene results in increased activity of CYP1A1 protein] (PMID 10575002)
- Dehydroepiandrosterone inhibits the reaction [9,10-Dimethyl-1,2-benzanthracene results in increased expression of CYP1A1 mRNA] (PMID 10575002)
- Dehydroepiandrosterone inhibits the reaction [Tetrachlorodibenzodioxin results in increased activity of CYP1A1 protein] (PMID 10575002)
- Dehydroepiandrosterone inhibits the reaction [Tetrachlorodibenzodioxin results in increased expression of CYP1A1 mRNA] (PMID 10575002)
- bicalutamide inhibits the reaction [Dehydroepiandrosterone results in increased degradation of CYP1A2 mRNA] (PMID 23603339)
- Dehydroepiandrosterone inhibits the reaction [Methylcholanthrene results in increased expression of CYP1A2 mRNA] (PMID 23603339)
- CYP3A4 protein results in increased hydroxylation of Dehydroepiandrosterone (PMID 15845858)
- Dehydroepiandrosterone promotes the reaction [CYP3A4 protein results in increased oxidation of 7-benzyloxy-4-trifluoromethylcoumarin] (PMID 19299527)
- CYP3A5 protein results in increased hydroxylation of Dehydroepiandrosterone (PMID 15845858)
- CYP3A7 protein affects the metabolism of Dehydroepiandrosterone (PMID 16041241)
- CYP3A7 protein results in increased hydroxylation of Dehydroepiandrosterone (PMID 15845858, 15937338, 15985487)
- CYP7B1 protein results in increased hydroxylation of Dehydroepiandrosterone (PMID 10588945)
- DHRS11 protein results in increased reduction of Dehydroepiandrosterone (PMID 30926317)
- EGFR protein promotes the reaction [Dehydroepiandrosterone results in increased expression of MIR21 mRNA] (PMID 25969534)
- [Dehydroepiandrosterone co-treated with Testosterone co-treated with GH1] results in decreased expression of EPO protein (PMID 15161484)
- Dehydroepiandrosterone binds to and results in increased activity of ESR1 protein (PMID 15994348, 33049310)
- ESR1 protein alternative form promotes the reaction [Dehydroepiandrosterone results in increased expression of MIR21 mRNA] (PMID 25969534)
- GPER1 protein promotes the reaction [Dehydroepiandrosterone results in increased expression of ESR1 mRNA alternative form] (PMID 25969534)
- Dehydroepiandrosterone binds to and results in increased activity of ESR2 protein (PMID 15994348, 33049310)
- Dehydroepiandrosterone promotes the reaction [FOS protein binds to MIR21 promoter] (PMID 25969534)
- 4-(6-bromo-1,3-benzodioxol-5-yl)-3a,4,5,9b-3H-cyclopenta(c)quinoline inhibits the reaction [Dehydroepiandrosterone results in increased expression of GPER1 mRNA] (PMID 25969534)
- GPER1 protein promotes the reaction [Dehydroepiandrosterone results in increased expression of MIR21 mRNA] (PMID 25969534)
- nuciferine inhibits the reaction [Dehydroepiandrosterone results in decreased expression of GPX4 mRNA] (PMID 39285669)
- nuciferine inhibits the reaction [Dehydroepiandrosterone results in decreased expression of GPX4 protein] (PMID 39285669)
- SOX2 protein promotes the reaction [nuciferine inhibits the reaction [Dehydroepiandrosterone results in decreased expression of GPX4 protein]] (PMID 39285669)
- Dehydroepiandrosterone inhibits the reaction [25-hydroxycholesterol results in decreased activity of HMGCR protein] (PMID 9059514)
- Dehydroepiandrosterone inhibits the reaction [27-hydroxycholesterol results in decreased activity of HMGCR protein] (PMID 9059514)
- HSD17B1 protein affects the metabolism of Dehydroepiandrosterone (PMID 16054388)
- HSD17B1 protein results in increased chemical synthesis of Dehydroepiandrosterone (PMID 16054388)
- HSD17B2 protein affects the metabolism of Dehydroepiandrosterone (PMID 16054388)
- HSD17B2 protein results in increased chemical synthesis of Dehydroepiandrosterone (PMID 16054388)
- HSD17B4 protein affects the metabolism of Dehydroepiandrosterone (PMID 16054388)
- HSD17B4 protein results in increased chemical synthesis of Dehydroepiandrosterone (PMID 16054388)
- HSD3B1 protein affects the metabolism of Dehydroepiandrosterone (PMID 16054388)
- Dehydroepiandrosterone promotes the reaction [JUN protein binds to MIR21 promoter] (PMID 25969534)
- bicalutamide inhibits the reaction [Dehydroepiandrosterone results in increased expression of KLK3 mRNA] (PMID 17503469)
- bicalutamide inhibits the reaction [Dehydroepiandrosterone results in increased expression of KLK3 protein] (PMID 17503469)
- Fulvestrant inhibits the reaction [Dehydroepiandrosterone results in increased expression of KLK3 mRNA] (PMID 17503469)
- Fulvestrant inhibits the reaction [Dehydroepiandrosterone results in increased expression of KLK3 protein] (PMID 17503469)
- nuciferine inhibits the reaction [Dehydroepiandrosterone results in increased secretion of LDHA protein] (PMID 39285669)
- [Pertussis Toxin co-treated with Dehydroepiandrosterone] results in increased expression of MIR200A mRNA (PMID 25969534)
- [Wortmannin co-treated with Dehydroepiandrosterone] results in increased expression of MIR200A mRNA (PMID 25969534)
- 2-(2-amino-3-methoxyphenyl)-4H-1-benzopyran-4-one inhibits the reaction [Dehydroepiandrosterone results in increased expression of MIR21 mRNA] (PMID 25969534)
- 4-(6-bromo-1,3-benzodioxol-5-yl)-3a,4,5,9b-3H-cyclopenta(c)quinoline inhibits the reaction [Dehydroepiandrosterone results in increased expression of MIR21 mRNA] (PMID 25969534)
- AG 1879 inhibits the reaction [Dehydroepiandrosterone results in increased expression of MIR21 mRNA] (PMID 25969534)
- bicalutamide inhibits the reaction [Dehydroepiandrosterone results in increased expression of MIR21 mRNA] (PMID 25969534)
- Dactinomycin inhibits the reaction [Dehydroepiandrosterone results in increased expression of MIR21 mRNA] (PMID 25969534)
- methyl-beta-cyclodextrin inhibits the reaction [Dehydroepiandrosterone results in increased expression of MIR21 mRNA] (PMID 25969534)
- Pertussis Toxin inhibits the reaction [Dehydroepiandrosterone results in increased expression of MIR21 mRNA] (PMID 25969534)
- RTKI cpd inhibits the reaction [Dehydroepiandrosterone results in increased expression of MIR21 mRNA] (PMID 25969534)
- Wortmannin inhibits the reaction [Dehydroepiandrosterone results in increased expression of MIR21 mRNA] (PMID 25969534)
- 2-(2-amino-3-methoxyphenyl)-4H-1-benzopyran-4-one inhibits the reaction [Dehydroepiandrosterone results in increased expression of MIR22 mRNA] (PMID 25969534)
- [Dactinomycin co-treated with Dehydroepiandrosterone] results in increased expression of MIR22 mRNA (PMID 25969534)
- Dactinomycin promotes the reaction [Dehydroepiandrosterone results in increased expression of MIR22 mRNA] (PMID 25969534)
- [Dehydroepiandrosterone results in increased expression of MIR22 mRNA] which results in decreased expression of PDCD4 protein (PMID 25969534)
- [Wortmannin co-treated with Dehydroepiandrosterone] results in increased expression of MIR22 mRNA (PMID 25969534)
- Dehydroepiandrosterone binds to and results in increased activity of NR1I2 protein (PMID 33049310)
- Flutamide inhibits the reaction [Dehydroepiandrosterone results in increased expression of NR3C1 protein] (PMID 27239218)
- PRL protein results in increased secretion of Dehydroepiandrosterone (PMID 2948424)
- Flutamide inhibits the reaction [Dehydroepiandrosterone results in increased expression of RACK1 mRNA] (PMID 27239218, 28412309)
- Flutamide inhibits the reaction [Dehydroepiandrosterone results in increased expression of RACK1 protein] (PMID 27239218)
- Dehydroepiandrosterone results in decreased expression of and results in decreased phosphorylation of RB1 protein (PMID 15752352)
- Dehydroepiandrosterone inhibits the reaction [SLC22A8 protein affects the transport of estrone sulfate] (PMID 11306713)
- nuciferine inhibits the reaction [Dehydroepiandrosterone results in decreased expression of SLC7A11 mRNA] (PMID 39285669)
- nuciferine inhibits the reaction [Dehydroepiandrosterone results in decreased expression of SLC7A11 protein] (PMID 39285669)
- SOX2 protein promotes the reaction [nuciferine inhibits the reaction [Dehydroepiandrosterone results in decreased expression of SLC7A11 protein]] (PMID 39285669)
- nuciferine inhibits the reaction [Dehydroepiandrosterone results in decreased expression of SOX2 mRNA] (PMID 39285669)
- nuciferine inhibits the reaction [Dehydroepiandrosterone results in decreased expression of SOX2 protein] (PMID 39285669)
- 4-(6-bromo-1,3-benzodioxol-5-yl)-3a,4,5,9b-3H-cyclopenta(c)quinoline inhibits the reaction [Dehydroepiandrosterone results in increased phosphorylation of SRC protein] (PMID 25969534)
- STS protein results in increased chemical synthesis of Dehydroepiandrosterone (PMID 16054388)
- SULT1E1 protein results in increased sulfation of Dehydroepiandrosterone (PMID 8185618)
- 2,3'-dichlorobiphenyl metabolite inhibits the reaction [Dehydroepiandrosterone results in increased expression of SULT2A1 protein] (PMID 24508592)
- 2,3-dichlorobiphenyl metabolite inhibits the reaction [SULT2A1 protein results in increased sulfation of Dehydroepiandrosterone] (PMID 24508592)
- 2,3'-dichlorobiphenyl metabolite inhibits the reaction [SULT2A1 protein results in increased sulfation of Dehydroepiandrosterone] (PMID 24508592)
- 2,4'-dichlorobiphenyl metabolite inhibits the reaction [SULT2A1 protein results in increased sulfation of Dehydroepiandrosterone] (PMID 24508592)
- 2,5-dichlorobiphenyl metabolite inhibits the reaction [SULT2A1 protein affects the metabolism of Dehydroepiandrosterone] (PMID 17112228)
- 2,5-dichlorobiphenyl metabolite inhibits the reaction [SULT2A1 protein results in increased sulfation of Dehydroepiandrosterone] (PMID 24508592)
- 3,3'-dichlorobiphenyl metabolite inhibits the reaction [SULT2A1 protein results in increased sulfation of Dehydroepiandrosterone] (PMID 24508592)
- 3',4'-dihydroxy-4-monochlorobiphenyl inhibits the reaction [SULT2A1 protein results in increased sulfation of Dehydroepiandrosterone] (PMID 24508592)
- 3,5-dichlorobiphenyl metabolite inhibits the reaction [SULT2A1 protein results in increased sulfation of Dehydroepiandrosterone] (PMID 24508592)
- 4-chlorobiphenyl metabolite inhibits the reaction [SULT2A1 protein results in increased sulfation of Dehydroepiandrosterone] (PMID 24508592)
- Benzoquinones analog affects the reaction [SULT2A1 protein results in increased sulfation of Dehydroepiandrosterone] (PMID 24059442)
- Benzoquinones analog inhibits the reaction [SULT2A1 protein results in increased sulfation of Dehydroepiandrosterone] (PMID 24059442)
- Dehydroepiandrosterone inhibits the reaction [Benzoquinones analog inhibits the reaction [adenosine 3'-phosphate-5'-phosphate binds to SULT2A1 protein]] (PMID 24059442)
- Ethanol inhibits the reaction [SULT2A1 protein results in increased sulfation of Dehydroepiandrosterone] (PMID 14570759)
- Polychlorinated Biphenyls inhibits the reaction [SULT2A1 protein results in increased sulfation of Dehydroepiandrosterone] (PMID 21913674)
- SULT2A1 protein results in increased metabolism of Dehydroepiandrosterone (PMID 10623578)
- SULT2A1 protein results in increased sulfation of Dehydroepiandrosterone (PMID 10752640, 14570759, 19646966)
- SULT2B1 protein results in increased sulfation of Dehydroepiandrosterone (PMID 9799594)
- Flutamide inhibits the reaction [[Lipopolysaccharides co-treated with Dehydroepiandrosterone] results in increased secretion of TNF protein] (PMID 27239218)
- [Lipopolysaccharides co-treated with Dehydroepiandrosterone] results in increased secretion of TNF protein (PMID 27239218)
- 2-(2-amino-3-methoxyphenyl)-4H-1-benzopyran-4-one inhibits the reaction [Dehydroepiandrosterone results in increased expression of VMP1 mRNA] (PMID 25969534)
- AG 1879 inhibits the reaction [Dehydroepiandrosterone results in increased expression of VMP1 mRNA] (PMID 25969534)
- Dactinomycin inhibits the reaction [Dehydroepiandrosterone results in increased expression of VMP1 mRNA] (PMID 25969534)
- methyl-beta-cyclodextrin inhibits the reaction [Dehydroepiandrosterone results in increased expression of VMP1 mRNA] (PMID 25969534)
- Pertussis Toxin inhibits the reaction [Dehydroepiandrosterone results in increased expression of VMP1 mRNA] (PMID 25969534)

Effects on cell and tissue processes:
- [[Goserelin co-treated with Dutasteride co-treated with bicalutamide co-treated with Ketoconazole] affects androgen metabolic process] which results in decreased abundance of Dehydroepiandrosterone, in Serum (PMID 24323034)
- [Ketoconazole affects C21-steroid hormone metabolic process] which results in decreased abundance of Dehydroepiandrosterone, in Adrenal Cortex, Cell Line, Tumor (PMID 23038793)
- Dehydroepiandrosterone promotes the reaction [Calcitriol results in increased cell differentiation], in Bone and Bones, Cell Line, Tumor (PMID 9444968)
- Dehydroepiandrosterone promotes the reaction [Calcitriol results in increased cell differentiation], in Bone and Bones, Cells, Cultured (PMID 9444968)
- Dehydroepiandrosterone promotes the reaction [4-chlorobiphenyl metabolite results in decreased cell population proliferation], in Keratinocytes, Cell Line (PMID 25417049)
- [perfluorooctane sulfonic acid results in increased dehydroepiandrosterone secretion] which results in increased abundance of Dehydroepiandrosterone, in Fetal Blood (PMID 27219028)
- [perfluorooctanoic acid results in decreased dehydroepiandrosterone secretion] which results in decreased abundance of Dehydroepiandrosterone, in Fetal Blood (PMID 27219028)
- Dehydroepiandrosterone results in decreased glycolytic process, in Placenta (PMID 6458952)
- [Clotrimazole results in increased negative regulation of steroid hormone biosynthetic process] which results in decreased abundance of Dehydroepiandrosterone, in Adrenal Cortex, Cell Line, Tumor (PMID 31330226)
- [Duloxetine Hydrochloride results in increased negative regulation of steroid hormone biosynthetic process] which results in decreased abundance of Dehydroepiandrosterone, in Adrenal Cortex, Cell Line, Tumor (PMID 29100959)
- [Tramadol results in increased negative regulation of steroid hormone biosynthetic process] which results in decreased abundance of Dehydroepiandrosterone, in Adrenal Cortex, Cell Line, Tumor (PMID 29100959)
- [Venlafaxine Hydrochloride results in increased negative regulation of steroid hormone biosynthetic process] which results in decreased abundance of Dehydroepiandrosterone, in Adrenal Cortex, Cell Line, Tumor (PMID 29100959)
- Dehydroepiandrosterone results in increased negative regulation of superoxide dismutase activity, in Ovary, Granulosa Cells, Cell Line, Tumor (PMID 39285669)
- nuciferine inhibits the reaction [Dehydroepiandrosterone results in increased negative regulation of superoxide dismutase activity], in Ovary, Granulosa Cells, Cell Line, Tumor (PMID 39285669)
- SOX2 protein promotes the reaction [nuciferine inhibits the reaction [Dehydroepiandrosterone results in increased negative regulation of superoxide dismutase activity]], in Ovary, Granulosa Cells, Cell Line, Tumor (PMID 39285669)
- Dehydroepiandrosterone results in increased positive regulation of apoptotic process, in Ovary, Granulosa Cells, Cell Line, Tumor (PMID 39285669)
- nuciferine inhibits the reaction [Dehydroepiandrosterone results in increased positive regulation of apoptotic process], in Ovary, Granulosa Cells, Cell Line, Tumor (PMID 39285669)
- 4-(6-bromo-1,3-benzodioxol-5-yl)-3a,4,5,9b-3H-cyclopenta(c)quinoline inhibits the reaction [Dehydroepiandrosterone results in increased positive regulation of ERK1 and ERK2 cascade], in Hep G2 Cells (PMID 25969534)
- Dehydroepiandrosterone results in increased positive regulation of ERK1 and ERK2 cascade, in Hep G2 Cells (PMID 25969534)
- Dehydroepiandrosterone results in increased positive regulation of ferroptosis, in Ovary, Granulosa Cells, Cell Line, Tumor (PMID 39285669)
- nuciferine inhibits the reaction [Dehydroepiandrosterone results in increased positive regulation of ferroptosis], in Ovary, Granulosa Cells, Cell Line, Tumor (PMID 39285669)
- Dehydroepiandrosterone results in increased positive regulation of lipid catabolic process, in Ovary, Granulosa Cells, Cell Line, Tumor (PMID 39285669)
- nuciferine inhibits the reaction [Dehydroepiandrosterone results in increased positive regulation of lipid catabolic process], in Ovary, Granulosa Cells, Cell Line, Tumor (PMID 39285669)
- Dehydroepiandrosterone results in increased positive regulation of reactive oxygen species biosynthetic process, in Ovary, Granulosa Cells, Cell Line, Tumor (PMID 39285669)
- nuciferine inhibits the reaction [Dehydroepiandrosterone results in increased positive regulation of reactive oxygen species biosynthetic process], in Ovary, Granulosa Cells, Cell Line, Tumor (PMID 39285669)
- SOX2 protein promotes the reaction [nuciferine inhibits the reaction [Dehydroepiandrosterone results in increased positive regulation of reactive oxygen species biosynthetic process]], in Ovary, Granulosa Cells, Cell Line, Tumor (PMID 39285669)
- [Fluconazole affects regulation of steroid hormone biosynthetic process] which results in decreased abundance of Dehydroepiandrosterone, in Adrenal Cortex, Cell Line, Tumor (PMID 31330226)
- [Ketoconazole affects regulation of steroid hormone biosynthetic process] which results in decreased abundance of Dehydroepiandrosterone, in Adrenal Cortex, Cell Line, Tumor (PMID 31330226)
- [Miconazole affects regulation of steroid hormone biosynthetic process] which results in decreased abundance of Dehydroepiandrosterone, in Adrenal Cortex, Cell Line, Tumor (PMID 31330226)
- [Atorvastatin results in decreased steroid biosynthetic process] which results in decreased abundance of Dehydroepiandrosterone, in Adrenal Cortex, Cell Line, Tumor (PMID 29574565)
- [Cetirizine affects steroid biosynthetic process] which results in increased chemical synthesis of Dehydroepiandrosterone, in Adrenal Cortex, Cell Line, Tumor (PMID 29409762)
- [Colforsin results in increased steroid biosynthetic process] which results in increased secretion of Dehydroepiandrosterone, in Adrenal Cortex, Cell Line, Tumor (PMID 28235592)
- [Promethazine affects steroid biosynthetic process] which results in increased chemical synthesis of Dehydroepiandrosterone, in Adrenal Cortex, Cell Line, Tumor (PMID 29409762)
